Curated chemical-gene interactions, Comparative Toxicogenomics Database
Organism: organism not stated

The compound results in decreased activity of protein:
- MTOR (PMID 21322566)

Compound: 1-(4-(4-propionylpiperazin-1-yl)-3-(trifluoromethyl)phenyl)-9-(quinolin-3-yl)benzo(h)(1,6)naphthyridin-2(1H)-one (MeSH C553294)
